A glycan

[Properties]
- Mass: 342.3
- Composition: (Gal)1 (Glc)1

This glycan is Melibiose.
KEGG glycan G00835
Also called: (Gal)1 (Glc)1

[Cross-references]
- CCSD
- :
- 28072
- 28570
- 32485
- 38859
- 42301
- 48073
- GlyTouCan:
- G44856HU
- JCGGDB:
- JCGG-STR008324

[References]
- Dumortier V et al. Primary structure of ten galactosides formed by transglycosylation during lactose hydrolysis by Bifidobacterium bifidum. Carbohydr Res 201:115-23 (1990) PMID:2119886
